Class: voltage-gated ion channel

Ligands:
Approved drug: chlorzoxazone (activator, agonist, non-selective; pEC50 4.0; human; PMID 10712246)
Approved drug: riluzole (activator; pIC50 5.7; human; PMID 18955585)
Approved drug: clotrimazole (channel blocker, inhibition, non-selective; pKd 6.4-7.6; human; PMID 9326665, 9693050, 9407042, 10884437)
Approved drug: nitrendipine (channel blocker, inhibition; pIC50 7.6; human; PMID 9730970)
Approved drug: nitrendipine (channel blocker, inhibition; pKd 6.1; human; PMID 10884437)
ASP-0819 (activator, activation; pEC50 7.0; human)
Ca2+ (activator, agonist; pEC50 6.1-7.0; human; PMID 9326665, 9380751, 10712246, 9407042, 7505804)
DC-EBIO (activator, agonist; pEC50 6.1; human; PMID 11160649)
EBIO (activator, agonist; pEC50 4.1-4.5; human; PMID 11134030, 10712246, 20359520)
NS309 (activator, agonist; pEC50 8.0; human; PMID 15471565, 20359520)
SKA-111 (activator, agonist; pEC50 6.9; human; PMID 24958817)
SKA-121 (activator, agonist; pEC50 7.0; human; PMID 24958817)
SKA-31 (activator; pEC50 6.6; human; PMID 18955585)
DHP-103 (channel blocker, selective; pIC50 8.2; human; PMID 40294255)
NS6180 (channel blocker, inhibition, selective; pIC50 8.1; human; PMID 22891655)
TRAM-34 (channel blocker, inhibition, selective; pKd 7.6-8.0; human; PMID 10884437)
charybdotoxin (channel blocker, inhibition; pKd 8.5; human; PMID 10961988)
charybdotoxin (channel blocker, non-selective; pIC50 7.6-8.7; human; PMID 9380751, 9730970)
charybdotoxin-GLU32 analog (channel blocker, inhibition; pKd 7.5; human; PMID 10625664)
compound rac-16 [PMID: 15603962] (channel blocker, inhibition; pIC50 7.9-8.0; human; PMID 15379997, 15603962)
maurotoxin (channel blocker, inhibition; pIC50 9.0; human; PMID 12527813)
senicapoc (channel blocker, inhibition, selective; pIC50 8.0; human; PMID 12433690)

Target: KCa3.1
Family: Calcium- and sodium-activated potassium channels (KCa, KNa)
Genes: human KCNN4; mouse Kcnn4; rat Kcnn4